iJN1463: Cofactor and Prosthetic Group Biosynthesis, FeS clusters metabolism
Organism: Pseudomonas putida KT2440
8 reactions and 7 genes.

- L-Cysteine + SufSE sulfur acceptor complex -> L-Alanine + SufSE with bound sulfur in the cytosol. SUF Cysteine desulfuration, encoded by csdA and PP_1528.
- [2Fe-1S] desulfurated iron-sulfur cluster + IscS with bound sulfur + IscU scaffold protein -> 4 H+ + IscS sulfur acceptor protein + IscU with bound [2Fe-2S] cluster in the cytosol. ISC [2Fe-2S] regeneration, encoded by (iscS-I or iscS-II) and iscU.
- L-Cysteine + IscS sulfur acceptor protein -> L-Alanine + IscS with bound sulfur in the cytosol. ISC Cysteine desulfuration, encoded by iscS-I or iscS-II.
- 2 Ferredoxin oxided form 2Fe 2S + 2 Fe2+ + 2 IscS with bound sulfur + IscU with bound [2Fe-2S] cluster -> 2 Ferredoxin oxided form 2Fe 2S + 4 H+ + 2 IscS sulfur acceptor protein + IscU with two bound [2Fe-2S] clusters in the cytosol. ISC 2Fe 2S Synthesis II, encoded by fdx and iscA and (iscS-I or iscS-II) and iscU.
- 2 Ferredoxin oxided form 2Fe 2S + 4 H+ + IscU with two bound [2Fe-2S] clusters -> 2 Ferredoxin oxided form 2Fe 2S + IscU with bound [4Fe-4S] cluster in the cytosol. ISC 4Fe 4S Reduction, encoded by fdx and iscU.
- 4 H+ + IscU with bound [4Fe-4S] cluster -> [4Fe-4S] iron-sulfur cluster + IscU scaffold protein in the cytosol. ISC [4Fe-4S] Transfer, encoded by iscA and iscU.
- 2 Ferredoxin oxided form 2Fe 2S + 2 Fe2+ + 2 IscS with bound sulfur + IscU scaffold protein -> 2 Ferredoxin oxided form 2Fe 2S + 4 H+ + 2 IscS sulfur acceptor protein + IscU with bound [2Fe-2S] cluster in the cytosol. ISC 2Fe 2S Synthesis, encoded by fdx and iscA and (iscS-I or iscS-II) and iscU.
- 4 H+ + IscU with bound [2Fe-2S] cluster -> [2Fe-2S] iron-sulfur cluster + IscU scaffold protein in the cytosol. ISC [2Fe-2S] Transfer, encoded by iscA and iscU.